IL22RA1: innate immunity interactions
Curated in InnateDB. Organism: Homo sapiens.

Complex of 3 interactors (physical association). saturation binding, fibroblast, kidney, PMID 11706020
IL22RA1 interacts with IL22 (physical association). x-ray crystallography, PMID 18599299; affinity chromatography technology, PMID 10875937
PTPN11 interacts with IL22RA1 (physical association). anti bait coimmunoprecipitation, epithelial cell, colorectal adenocarcinoma cell line, PMID 20671117